YdfI - Bacillales
Bacillales, RegPrecise 3

Biological process: Metabolite transport
Regulator family: LuxR
Regulator type: Transcription factor
Regulation mode: activator
Genomes: Bacillus subtilis subsp. subtilis str. 168 (1 genes); Bacillus licheniformis DSM 13 (1 genes); Bacillus amyloliquefaciens FZB42 (1 genes)
Most common sites: GCCCAAACGTAC-(2)-GCCCGAATGTAC, GCCCAAACGTAC-(2)-GCCCTTATGTAC

Regulated gene orthologs, most conserved first:
- ydfJ (RND superfamily transporter): 3 of 3 genomes (BSU05430, BLi04067, RBAM_005940)
